A lipid-related gene of Homo sapiens (LIPID MAPS Proteome Database).

EC Number: 1.2.4.4
Summary: Branched-chain keto acid dehydrogenase is a multienzyme complex associated with the inner membrane of mitochondria, and functions in the catabolism of branched-chain amino acids. The complex consists of multiple copies of 3 components: branched-chain alpha-keto acid decarboxylase (E1), lipoamide acyltransferase (E2) and lipoamide dehydrogenase (E3). This gene encodes the E1 beta subunit, and mutations therein have been associated with maple syrup urine disease (MSUD), type 1B, a disease characterized by a maple syrup odor to the urine in addition to mental and physical retardation, and feeding problems. Alternative splicing at this locus results in transcript variants with different 3' non-coding regions, but encoding the same isoform. [provided by RefSeq, Jul 2008]
Catalytic Activity: 3-methyl-2-oxobutanoate + [dihydrolipoyllysine-residue (2-methylpropanoyl)transferase] lipoyllysine = [dihydrolipoyllysine-residue (2- methylpropanoyl)transferase] S-(2- methylpropanoyl)dihydrolipoyllysine + CO(2).
Disease: Maple syrup urine disease 1B (MSUD1B) [MIM
Function: The branched-chain alpha-keto dehydrogenase complex catalyzes the overall conversion of alpha-keto acids to acyl-CoA and CO(2). It contains multiple copies of three enzymatic components: branched-chain alpha-keto acid decarboxylase (E1), lipoamide acyltransferase (E2) and lipoamide dehydrogenase (E3).
Subcellular Location: Mitochondrion matrix.
Subunit: Heterotetramer of 2 alpha and 2 beta chains.
BioCyc pathways: 2-oxoisovalerate decarboxylation to isobutanoyl-CoA; isoleucine degradation I
Reactome pathways: Branched-chain amino acid catabolism
GO function: 3-methyl-2-oxobutanoate dehydrogenase (2-methylpropanoyl-transferring) activity (TAS); alpha-ketoacid dehydrogenase activity (IEA); carboxy-lyase activity (TAS)
GO process: branched-chain amino acid catabolic process (IMP); cellular nitrogen compound metabolic process (TAS); response to cAMP (IEA); response to glucocorticoid (IEA); response to nutrient (IEA); small molecule metabolic process (TAS)
GO component: mitochondrial alpha-ketoglutarate dehydrogenase complex (IMP); mitochondrial matrix (TAS); mitochondrion (IMP)
Domains: Thiamin diphosphate-binding fold; Transketolase, C-terminal; Transketolase, C-terminal/Pyruvate-ferredoxin oxidoreductase, domain II; Transketolase-like, pyrimidine-binding domain

The entry described above is BCKDHB, branched chain keto acid dehydrogenase E1, beta polypeptide (Homo sapiens).